Enzyme: chenodeoxycholoyltaurine hydrolase
EC 3.5.1.74
Class: Hydrolases > Acting on carbon-nitrogen bonds, other than peptide bonds > In linear amides
Systematic name: chenodeoxycholoyltaurine amidohydrolase

Reaction
* chenodeoxycholoyltaurine + H2O = chenodeoxycholate + taurine

Reactions in KEGG
* Taurochenodeoxycholate + H2O <=> Chenodeoxycholate + Taurine (R03977)

Substrates
* chenodeoxycholoyltaurine; H2O

Products
* chenodeoxycholate; taurine

Pathways
* Secondary bile acid biosynthesis (map00121)

Comment
* Some other taurine conjugates are hydrolysed, but not glycine conjugates of bile acids.

History
* EC 3.5.1.74 created 1992

References
* Kawamoto K et al. Purification and characterization of a new hydrolase for conjugated bile acids, chenodeoxycholyltaurine hydrolase, from Bacteroides vulgatus. J Biochem (Tokyo) 106:1049-53 (1989) PMID:2628421
